Curated chemical-gene interactions, Comparative Toxicogenomics Database
Organism: Rattus norvegicus

The compound results in decreased expression of protein:
- Ccnd1, Cdk2, Cdk4, Ctnnb1 (PMID 23872260)

The compound results in increased expression of protein:
- Cdkn1b, Gfap, Gsk3b (PMID 23872260)

The compound results in increased expression of protein modified form:
- Ctnnb1 (PMID 23872260)

The compound results in decreased expression of protein modified form:
- Gsk3b (PMID 23872260)

The compound analog results in increased secretion of protein:
- Ins1 (PMID 30445784)

The compound results in decreased secretion of protein:
- Ins1 (PMID 30445784)

Interactions in context:
- the compound inhibits the reaction [Cisplatin results in increased expression of and results in increased activity of CASP3 protein] (PMID 31103702)
- the compound inhibits the reaction [[Cadmium Chloride results in increased abundance of Cadmium] which results in decreased activity of CAT protein] (PMID 32781062)
- the compound inhibits the reaction [Cisplatin results in decreased activity of CAT protein] (PMID 31103702)
- Lithium Chloride inhibits the reaction [the compound results in decreased expression of CTNNB1 protein] (PMID 23872260)
- the compound inhibits the reaction [Cisplatin results in increased expression of CTNNB1 protein] (PMID 31103702)
- the compound inhibits the reaction [[Cadmium Chloride results in increased abundance of Cadmium] which results in decreased expression of CYP17A1 mRNA] (PMID 32781062)
- the compound inhibits the reaction [[Cadmium Chloride results in increased abundance of Cadmium] which results in increased expression of FSHB protein] (PMID 32781062)
- Lithium Chloride inhibits the reaction [the compound results in increased expression of GFAP protein] (PMID 23872260)
- the compound inhibits the reaction [[Cadmium Chloride results in increased abundance of Cadmium] which results in decreased expression of HMOX1 mRNA] (PMID 32781062)
- the compound inhibits the reaction [[Cadmium Chloride results in increased abundance of Cadmium] which results in decreased expression of HSD17B3 mRNA] (PMID 32781062)
- the compound inhibits the reaction [[Cadmium Chloride results in increased abundance of Cadmium] which results in decreased expression of HSD3B1 mRNA] (PMID 32781062)
- the compound inhibits the reaction [[Cadmium Chloride results in increased abundance of Cadmium] which affects the localization of IKBKB protein] (PMID 32781062)
- the compound inhibits the reaction [[Cadmium Chloride results in increased abundance of Cadmium] which results in increased expression of IL10 protein] (PMID 32781062)
- the compound inhibits the reaction [Cisplatin results in increased expression of IL1B protein] (PMID 31103702)
- the compound inhibits the reaction [[Cadmium Chloride results in increased abundance of Cadmium] which results in increased expression of KEAP1 mRNA] (PMID 32781062)
- the compound inhibits the reaction [[Cadmium Chloride results in increased abundance of Cadmium] which results in increased expression of LHB protein] (PMID 32781062)
- the compound inhibits the reaction [[Lipopolysaccharides co-treated with Tetradecanoylphorbol Acetate] results in increased activity of MMP9 protein] (PMID 14700523)
- the compound inhibits the reaction [[Cadmium Chloride results in increased abundance of Cadmium] which results in decreased expression of NFE2L2 mRNA] (PMID 32781062)
- the compound inhibits the reaction [[Lipopolysaccharides co-treated with Tetradecanoylphorbol Acetate] results in increased expression of NOS2 protein] (PMID 14700523)
- the compound inhibits the reaction [[Cadmium Chloride results in increased abundance of Cadmium] which results in decreased expression of NQO1 mRNA] (PMID 32781062)
- the compound inhibits the reaction [Cisplatin results in decreased expression of PPARG protein] (PMID 31103702)
- the compound inhibits the reaction [[Cadmium Chloride results in increased abundance of Cadmium] which results in increased activity of and affects the localization of RELA protein] (PMID 32781062)
- the compound inhibits the reaction [Cisplatin results in increased expression of RELA protein] (PMID 31103702)
- the compound inhibits the reaction [[Cadmium Chloride results in increased abundance of Cadmium] which results in decreased expression of STAR mRNA] (PMID 32781062)
- the compound inhibits the reaction [[Cadmium Chloride results in increased abundance of Cadmium] which results in increased expression of TNF protein] (PMID 32781062)
- the compound inhibits the reaction [Cisplatin results in increased expression of TNF protein] (PMID 31103702)

Effects on cell and tissue processes:
- the compound inhibits the reaction [[[Cadmium Chloride results in increased abundance of Cadmium] which results in decreased catalase activity] which results in decreased activity of CAT protein], in Testis (PMID 32781062)
- the compound inhibits the reaction [[[[Cadmium Chloride results in increased abundance of Cadmium] which results in increased detection of oxidative stress] which results in decreased catalase activity] which results in decreased activity of CAT protein], in Testis (PMID 32781062)
- the compound inhibits the reaction [[Cadmium Chloride results in increased abundance of Cadmium] which results in decreased cell population proliferation], in Spermatozoa (PMID 32781062)
- the compound results in decreased cellular metabolic process, in Islets of Langerhans, Cell Line, Tumor (PMID 30445784)
- the compound inhibits the reaction [Cisplatin affects creatinine metabolic process], in Serum (PMID 31103702)
- the compound inhibits the reaction [[[Cadmium Chloride results in increased abundance of Cadmium] which results in increased detection of oxidative stress] which results in decreased abundance of Glutathione], in Testis (PMID 32781062)
- the compound inhibits the reaction [[[Cadmium Chloride results in increased abundance of Cadmium] which results in increased detection of oxidative stress] which results in decreased superoxide dismutase activity], in Testis (PMID 32781062)
- the compound inhibits the reaction [[[Cadmium Chloride results in increased abundance of Cadmium] which results in increased detection of oxidative stress] which results in increased abundance of Malondialdehyde], in Testis (PMID 32781062)
- the compound inhibits the reaction [Cisplatin results in decreased glutathione biosynthetic process], in Kidney (PMID 31103702)
- the compound inhibits the reaction [Cisplatin results in increased lipid catabolic process], in Kidney (PMID 31103702)
- the compound affects negative regulation of cell population proliferation, in Brain, Neuroglia, Cell Line, Tumor (PMID 23872260)
- the compound affects negative regulation of cell population proliferation, in Brain (PMID 23872260)
- the compound results in increased negative regulation of mitotic cell cycle, in Brain, Neuroglia, Cell Line, Tumor (PMID 23872260)
- the compound affects positive regulation of cell death, in Brain, Neuroglia, Cell Line, Tumor (PMID 23872260)
- the compound affects positive regulation of cell differentiation, in Brain, Neuroglia, Cell Line, Tumor (PMID 23872260)
- the compound affects positive regulation of cell differentiation, in Brain (PMID 23872260)
- the compound affects regulation of canonical Wnt signaling pathway, in Brain, Neuroglia, Cell Line, Tumor (PMID 23872260)
- the compound affects regulation of protein kinase B signaling, in Brain, Neuroglia, Cell Line, Tumor (PMID 23872260)
- the compound inhibits the reaction [[Cadmium Chloride results in increased abundance of Cadmium] which results in decreased spermatogenesis], in Testis (PMID 32781062)
- the compound inhibits the reaction [[Cadmium Chloride results in increased abundance of Cadmium] which results in decreased sperm motility], in Testis (PMID 32781062)
- the compound inhibits the reaction [[Cadmium Chloride results in increased abundance of Cadmium] which results in decreased superoxide dismutase activity], in Testis (PMID 32781062)
- the compound inhibits the reaction [[[Cadmium Chloride results in increased abundance of Cadmium] which results in decreased testosterone biosynthetic process] which results in decreased abundance of Testosterone], in Serum (PMID 32781062)

Compound: wogonin (MeSH C085514)
